Ankrah2021 - Genome scale metabolic model of Drosophila gut microbe Lactobacillus brevis (BioModels MODEL2002040005): GDP-Mannose Biosynthesis
Organism: Levilactobacillus brevis
2 reactions and 2 genes.

- D-Mannose 6-phosphate <-> D-Fructose 6-phosphate in the cytoplasm. Mannose-6-phosphate isomerase (EC 5.3.1.8), encoded by LbDm2_2688.
- D-Mannose 6-phosphate <-> D-Mannose 1-phosphate in the cytoplasm. Phosphomannomutase (EC 5.4.2.8), encoded by LbDm2_1460.

Genes: LbDm2_2688, LbDm2_1460